Pathway figure: Polyhydroxyalkanoate biosynthetic pathway
Paper: Microbial Cometabolism and Polyhydroxyalkanoate Co-polymers. Subhasree Ray, et al. Indian J Microbiol. 2017 Mar;57(1):39-47. PMC5243247, F1

Caption: Polyhydroxyalkanoate biosynthetic pathway. PHA is a synthesized by the action of enzymes: PhbA (β-keto thiolase), PhbB (acetoacetyl-CoA reductase) and PhbC (PHA plymerase). TCA tricarboxylic acid cycle
